Candidate Mus musculus genes, from OCR of the figure and alias matching: Och, Bas, ba, Bmca

Caption: Proposed mechanism for the cholesterol-lowering effects of FA supplementation.
Paper: Ferulic acid attenuates high-fat diet-induced hypercholesterolemia by activating classic bile acid synthesis pathway. Zhixin Luo, et al. Front Nutr. 2022;9:976638. PMC9536491, F7
Pathway figure: Ferulic acid attenuates high-fat diet-induced hypercholesterolemia by activating classic bile acid synthesis pathway
